# Krev interaction trapped protein 1
KEGG ortholog K17705
Symbol: KRIT1, CCM1

## Pathways
- Rap1 signaling pathway (map04015)
- Longevity regulating pathway - worm (map04212)
- Adherens junction (map04520)

## Diseases
- Cerebral cavernous malformation (H00534)

## Genes in model organisms
- Homo sapiens (human): KRIT1
- Mus musculus (house mouse): Krit1
- Caenorhabditis elegans (nematode): kri-1
- Rattus norvegicus (rat): Krit1
- Danio rerio (zebrafish): krit1

## References
- Glading AJ and Ginsberg MH. Rap1 and its effector KRIT1/CCM1 regulate beta-catenin signaling. Dis Model Mech 3:73-83 (2010) doi:10.1242/dmm.003293
- Zhang J et al. Interaction between krit1 and icap1alpha infers perturbation of integrin beta1-mediated angiogenesis in the pathogenesis of cerebral cavernous malformation. Hum Mol Genet 10:2953-60 (2001) doi:10.1093/hmg/10.25.2953
